EC 3.5.1.75: urethanase (BRENDA) (part 2 of 2)
Reaction: urethane + H2O = ethanol + CO2 + NH3

Names used:
- also see for EC 3.5.1.5; Providencia rettgeri [Zhang 2016, Liu 2017]
- UreC; Providencia rettgeri [Zhang 2017, Zhang 2016, Liu 2017]
- urethane hydrolase; Rhodococcus equi [Akutsu-Shigeno 2006]

References:
[Akutsu-Shigeno 2006] Akutsu-Shigeno, Y.; Adachi, Y.; Yamada, C.; Toyoshima, K.; Nomura, N.; Uchiyama, H.; Nakajima-Kambe, T. Isolation of a bacterium that degrades urethane compounds and characterization of its urethane hydrolase (2006), Appl. Microbiol. Biotechnol., 70, 422-429.
[Zhang 2017] Zhang, Z.; Lu, X.; Tian, Y.; Zhou, N. High-sensitive electrochemical determination of ethyl carbamate using urethanase and glutamate dehydrogenase modified electrode (2017), Electroanalysis, 29, 481-488 .
[Zhang 2016] Zhang, Q.; Zha, X.; Zhou, N.; Tian, Y. Preparation of crosslinked enzyme aggregates (CLEAs) of acid urease with urethanase activity and their application (2016), J. Basic Microbiol., 56, 422-431 .
[Liu 2017] Liu, X.; Zhang, Q.; Zhou, N.; Tian, Y. Expression of an acid urease with urethanase activity in E. coli and analysis of urease gene (2017), Mol. Biotechnol., 59, 84-97 .